SNRNP27 (small nuclear ribonucleoprotein 27kDa (U4/U6.U5))
Signalling relations curated in SPIKE. Organism: Homo sapiens.

- Upstream: ATM regulates (effect not stated) SNRNP27 by phosphorylation [Matsuoka 2007, PMID 17525332]